Pathway figure: The Hippo signaling pathway maintains quiescence in neural stem cells
Paper: Hippo pathway regulates neural stem cell quiescence. Rouven Ding, et al. Cell Cycle. 2016;15(12):1525-1526. PMC4934065, F1

Caption: The Hippo signaling pathway maintains quiescence in neural stem cells. Left panel – Cell-cell-contact activates the Hippo pathway to repress growth and proliferation – Yorkie is inactive. Right panel – The increase in resources leads to the down regulation of the inhibitory upstream regulators – Yorkie translocates to the nucleus and activates its growth- and proliferation-promoting program.
